EC 5.3.1.16: 1-(5-phosphoribosyl)-5-[(5-phosphoribosylamino)methylideneamino]imidazole-4-carboxamide isomerase (BRENDA)
Reaction: 1-(5-phospho-beta-D-ribosyl)-5-[(5-phospho-beta-D-ribosylamino)methylideneamino]imidazole-4-carboxamide = 5-[(5-phospho-1-deoxy-D-ribulos-1-ylamino)methylideneamino]-1-(5-phospho-beta-D-ribosyl)imidazole-4-carboxamide
Class: Isomerases > Intramolecular oxidoreductases > Interconverting aldoses and ketoses, and related compounds
Synonyms: 1-(5-phosphoribosyl)-5-[(5-phosphoribosylamino)methylideneamino)imidazole-4-carboxamide ketol-isomerase, 1-(5-phosphoribosyl)-5-[(5-phosphoribosylamino)methylideneamino]imidazole-4-carboxamide isomerase, BBM II isomerase, BBM II ketolisomerase, BBMII isomerase, eHisA, HisA, Isomerase, N-(phosphoribosylformimino) aminophosphoribosylimidazolecarboxamide, Isomerase, phosphoribosylformiminoaminophosphoribosylimidazolecarboxamide, N'-[(5'-phosphoribosyl)-formimino]-5-aminoimidazole-4-carboxamide ribonucleotide isomerase, phosphoribosyl-5-amino-1-phosphoribosyl-4-imidazolecarboxamide isomerase, Phosphoribosylformimino-5-aminoimidazole carboxamide ribotide isomerase, ProFAR isomerase, tHisA
BRENDA pathways: histidine metabolism
KEGG pathways: Biosynthesis of secondary metabolites; Histidine metabolism
MetaCyc pathways: L-histidine biosynthesis

Protein in Thermotoga maritima: studied in [Henn-Sax 2002, Thoma 1999, Leopoldseder 2004]
Reaction and mechanism in Thermotoga maritima: 1-(5-phospho-beta-D-ribosyl)-5-[(5-phospho-beta-D-ribosylamino)methylideneamino]imidazole-4-carboxamide = 5-[(5-phospho-1-deoxy-D-ribulos-1-ylamino)methylideneamino]-1-(5-phospho-beta-D-ribosyl)imidazole-4-carboxamide (enzyme catalyzes Amadori rearrangement of a thermolabile aminoaldolase into the corresponding aminoketose, reaction mechanism involving general acid-base catalysis and a Schiff base intermediate is proposed) [Henn-Sax 2002]
Natural substrates and products in Thermotoga maritima: the enzyme is involved in histidine biosynthesis [Henn-Sax 2002]; enzyme of histidine biosynthesis [Thoma 1999]
Substrates and products in Thermotoga maritima: N'-[(5'-phosphoribosyl)formimino]-5-aminoimidazole-4-carboxamide ribonucleotide -> ? [Henn-Sax 2002]
KM in Thermotoga maritima: 0.6 mM for N'-[(5'-phosphoribosyl)formimino]-5-aminoimidazole-4-carboxamide ribonucleotide (25°C or 37°C, pH 7.5, wild-type enzyme) [Henn-Sax 2002]; 2 mM for N'-[(5'-phosphoribosyl)formimino]-5-aminoimidazole-4-carboxamide ribonucleotide (25°C, pH 7.5, mutant enzyme D127N) [Henn-Sax 2002]; 2.9 mM for N'-[(5'-phosphoribosyl)formimino]-5-aminoimidazole-4-carboxamide ribonucleotide (25°C, pH 7.5, mutant enzyme H48A) [Henn-Sax 2002]; 5.6 mM for N'-[(5'-phosphoribosyl)formimino]-5-aminoimidazole-4-carboxamide ribonucleotide (25°C, pH 7.5, mutant enzyme T164A) [Henn-Sax 2002]; 6.4 mM for N'-[(5'-phosphoribosyl)formimino]-5-aminoimidazole-4-carboxamide ribonucleotide (25°C, pH 7.5, mutant enzyme D51N) [Henn-Sax 2002]; 37.9 mM for N'-[(5'-phosphoribosyl)formimino]-5-aminoimidazole-4-carboxamide ribonucleotide (25°C, pH 7.5, mutant enzyme R83N) [Henn-Sax 2002]; Km-values for phosphoribosylanthranilate of mutant enzymes D127V, D127K, D127T, D127G, D127F and D127V/T164H [Leopoldseder 2004]
kcat in Thermotoga maritima: 0.00027 s-1 for N'-[(5'-phosphoribosyl)formimino]-5-aminoimidazole-4-carboxamide ribonucleotide (25°C, pH 7.5, mutant enzyme D127N) [Henn-Sax 2002]; 0.018 s-1 for N'-[(5'-phosphoribosyl)formimino]-5-aminoimidazole-4-carboxamide ribonucleotide (25°C, pH 7.5, mutant enzyme T164A) [Henn-Sax 2002]; 0.23 s-1 for N'-[(5'-phosphoribosyl)formimino]-5-aminoimidazole-4-carboxamide ribonucleotide (25°C, pH 7.5, mutant enzyme R83N) [Henn-Sax 2002]; 0.29 s-1 for N'-[(5'-phosphoribosyl)formimino]-5-aminoimidazole-4-carboxamide ribonucleotide (25°C, pH 7.5, mutant enzyme D51N) [Henn-Sax 2002]; 0.38 s-1 for N'-[(5'-phosphoribosyl)formimino]-5-aminoimidazole-4-carboxamide ribonucleotide (25°C, pH 7.5, mutant enzyme H48A) [Henn-Sax 2002]; 0.67 s-1 for N'-[(5'-phosphoribosyl)formimino]-5-aminoimidazole-4-carboxamide ribonucleotide (25°C, pH 7.5, wild-type enzyme) [Henn-Sax 2002]; 1.54 s-1 for N'-[(5'-phosphoribosyl)formimino]-5-aminoimidazole-4-carboxamide ribonucleotide (37°C, pH 7.5, wild-type enzyme) [Henn-Sax 2002]; 2.94 s-1 for N'-[(5'-phosphoribosyl)formimino]-5-aminoimidazole-4-carboxamide ribonucleotide (37°C, pH 7.5, wild-type enzyme) [Henn-Sax 2002]; 6.08 s-1 for N'-[(5'-phosphoribosyl)formimino]-5-aminoimidazole-4-carboxamide ribonucleotide (25°C, pH 7.5, wild-type enzyme) [Henn-Sax 2002]; 32 s-1 for N'-[(5'-phosphoribosyl)formimino]-5-aminoimidazole-4-carboxamide ribonucleotide (80°C, pH 7.5, wild-type enzyme) [Henn-Sax 2002]; turnover-numbers for phosphoribosylanthranilate of mutant enzymes D127V, D127K, D127T, D127G, D127F and D127V/T164H [Leopoldseder 2004]
Variants in Thermotoga maritima: D127N (turnover number for N-[(5'-phosphoribosyl)formimino]-5-aminoimidazole-4-carboxamide ribonucleotide is 2481fold higher than that of the wild-type enzyme. The Km-value for N-[(5'-phosphoribosyl)formimino]-5-aminoimidazole-4-carboxamide ribonucleotide is 3.3fold higher than that of the wild-type enzyme) [Henn-Sax 2002]; D51N (turnover number for N-[(5'-phosphoribosyl)formimino]-5-aminoimidazole-4-carboxamide ribonucleotide is 2.3fold higher than that of the wild-type enzyme. The Km-value for N-[(5'-phosphoribosyl)formimino]-5-aminoimidazole-4-carboxamide ribonucleotide is 9.4fold higher than that of the wild-type enzyme) [Henn-Sax 2002]; D8N (activity with N-[(5'-phosphoribosyl)formimino]-5-aminoimidazole-4-carboxamide ribonucleotide is immeasurable low) [Henn-Sax 2002]; H48A (turnover number for N-[(5'-phosphoribosyl)formimino]-5-aminoimidazole-4-carboxamide ribonucleotide is 1.8fold lower than that of the wild-type enzyme. The Km-value for N-[(5'-phosphoribosyl)formimino]-5-aminoimidazole-4-carboxamide ribonucleotide is 4.8fold lower than that of the wild-type enzyme) [Henn-Sax 2002]; R83N (turnover number for N-[(5'-phosphoribosyl)formimino]-5-aminoimidazole-4-carboxamide ribonucleotide is 2.9fold higher than that of the wild-type enzyme. The Km-value for N-[(5'-phosphoribosyl)formimino]-5-aminoimidazole-4-carboxamide ribonucleotide is 63.2fold higher than that of the wild-type enzyme) [Henn-Sax 2002]; T164A (turnover number for N-[(5'-phosphoribosyl)formimino]-5-aminoimidazole-4-carboxamide ribonucleotide is 37.2fold higher than that of the wild-type enzyme. The Km-value for N-[(5'-phosphoribosyl)formimino]-5-aminoimidazole-4-carboxamide ribonucleotide is 9.3fold higher than that of the wild-type enzyme) [Henn-Sax 2002]; D127F (mutation generates phosphoribosylanthranilate isomerase activity) [Leopoldseder 2004]; D127G (mutation generates phosphoribosylanthranilate isomerase activity) [Leopoldseder 2004]; D127K (mutation generates phosphoribosylanthranilate isomerase activity) [Leopoldseder 2004]; D127T (mutation generates phosphoribosylanthranilate isomerase activity) [Leopoldseder 2004]; D127V (mutation generates phosphoribosylanthranilate isomerase activity) [Leopoldseder 2004]; D127V/T164H (mutation generates phosphoribosylanthranilate isomerase activity) [Leopoldseder 2004]
Subunits in Thermotoga maritima: monomer [Henn-Sax 2002]; x * 27723, calculation from nucleotide sequence [Thoma 1999]
Molecular weight in Thermotoga maritima: 25600 Da (analytical ultracentrifugation) [Henn-Sax 2002]; 27723 Da (x * 27723, calculation from nucleotide sequence) [Thoma 1999]
Thermal stability in Thermotoga maritima: 95 °C (10 min, 50% loss of the initial CD signal) [Henn-Sax 2002]
Crystal structure in Thermotoga maritima: hanging drop vapor diffusion method. All four crystal forms display distinct habits and crystallographic parameters [Thoma 1999]
Cloning in Thermotoga maritima: overexpression in Escherichia coli [Thoma 1999]
Names used in Thermotoga maritima: tHisA [Henn-Sax 2002, Thoma 1999, Leopoldseder 2004]

Protein in Salmonella enterica subsp. enterica serovar Typhimurium: studied in [Martin 1971, Margolies 1967, Margolies 1966]; hisA (P10372) [Soederholm 2015]
Reaction and mechanism in Salmonella enterica subsp. enterica serovar Typhimurium: 1-(5-phospho-beta-D-ribosyl)-5-[(5-phospho-beta-D-ribosylamino)methylideneamino]imidazole-4-carboxamide = 5-[(5-phospho-1-deoxy-D-ribulos-1-ylamino)methylideneamino]-1-(5-phospho-beta-D-ribosyl)imidazole-4-carboxamide (Amadori rearrangement) [Martin 1971]
Natural substrates and products in Salmonella enterica subsp. enterica serovar Typhimurium: N-(5'-Phospho-D-ribosylformimino)-5-amino-1-(5''-phospho-D-ribosyl)-4-imidazolecarboxamide -> ? (enzyme catalyzes the fourth step in histidine biosynthesis) [Martin 1971, Margolies 1967]
Substrates and products in Salmonella enterica subsp. enterica serovar Typhimurium: N-(5'-Phospho-D-ribosylformimino)-5-amino-1-(5''-phospho-D-ribosyl)-4-imidazolecarboxamide -> N-(5'-Phospho-D-1-ribulosylformimino)-5-amino-1-(5''-phospho-D-ribosyl)-4-imidazolecarboxamide [Martin 1971, Margolies 1966]
Specific activity in Salmonella enterica subsp. enterica serovar Typhimurium: 7.8 µmol/min/mg [Martin 1971]
Function in Salmonella enterica subsp. enterica serovar Typhimurium: physiological function (catalytic mechanism involves long loops on the catayltic face that enclose the substrate. Substrate ProFAR adopts an extended conformation where its non-reacting half is in a product-like conformation. This change is associated with shifts in a hydrogen bond network including residues His47, Asp129, Thr171, and Ser202) [Soederholm 2015]
Variants in Salmonella enterica subsp. enterica serovar Typhimurium: D7N (residue D7 acts as the catalytic base, crystallization data) [Soederholm 2015]; D7N/D176A (residue D7 acts as the catalytic base, and D176 acts as the catalytic acid, crystallization data) [Soederholm 2015]
Subunits in Salmonella enterica subsp. enterica serovar Typhimurium: monomer (1 * 25700, equilibrium centrifugation of carboxymethlated enzyme in 8 M urea) [Martin 1971]; monomer (1 * 29000, high speed equilibrium centrifugation of the enzyme after complete reduction and alkylation) [Margolies 1967]
Molecular weight in Salmonella enterica subsp. enterica serovar Typhimurium: 25700 Da (1 * 25700, equilibrium centrifugation of carboxymethlated enzyme in 8 M urea) [Martin 1971]; 28400-29500 Da (equilibrium centrifugation) [Martin 1971, Margolies 1966]; 29000 Da (high speed equilibrium centrifugation) [Margolies 1967]
Storage in Salmonella enterica subsp. enterica serovar Typhimurium: -20°C, stable for several months [Margolies 1966]
Crystal structure in Salmonella enterica subsp. enterica serovar Typhimurium: wild type in its apo-state and mutants D7N and D7N/D176A in complex with two different conformations of the labile substrate N'-[(5'-phosphoribosyl)formimino]-5-aminoimidazole-4-carboxamide ribonucleotide, i.e. ProFAR. Residue D7 acts as the catalytic base, and D176 acts as the catalytic acid [Soederholm 2015]

Protein in Escherichia coli: studied in [Henn-Sax 2002]
Reaction and mechanism in Escherichia coli: 1-(5-phospho-beta-D-ribosyl)-5-[(5-phospho-beta-D-ribosylamino)methylideneamino]imidazole-4-carboxamide = 5-[(5-phospho-1-deoxy-D-ribulos-1-ylamino)methylideneamino]-1-(5-phospho-beta-D-ribosyl)imidazole-4-carboxamide (enzyme catalyzes Amadori rearrangement of a thermolabile aminoaldolase into the corresponding aminoketose, reaction mechanism involving general acid-base catalysis and a Schiff base intermediate is proposed) [Henn-Sax 2002]
Natural substrates and products in Escherichia coli: the enzyme is involved in histidine biosynthesis [Henn-Sax 2002]
Substrates and products in Escherichia coli: enzyme catalyzes Amadori rearrangements of a thermolabile aminoaldolase into the corresponding aminoketose, reaction mechanism involving general acid-base catalysis and a Schiff base intermediate is poposed [Henn-Sax 2002]; N'-[(5'-phosphoribosyl)formimino]-5-aminoimidazole-4-carboxamide ribonucleotide -> ? [Henn-Sax 2002]
KM in Escherichia coli: 1.6 mM for N'-[(5'-phosphoribosyl)formimino]-5-aminoimidazole-4-carboxamide ribonucleotide (25°C, pH 7.5) [Henn-Sax 2002]; 1.8 mM for N'-[(5'-phosphoribosyl)formimino]-5-aminoimidazole-4-carboxamide ribonucleotide (37°C, pH 7.5) [Henn-Sax 2002]
kcat in Escherichia coli: 4.9 s-1 for N'-[(5'-phosphoribosyl)formimino]-5-aminoimidazole-4-carboxamide ribonucleotide (25°C, pH 7.5) [Henn-Sax 2002]; 14.3 s-1 for N'-[(5'-phosphoribosyl)formimino]-5-aminoimidazole-4-carboxamide ribonucleotide (37°C, pH 7.5) [Henn-Sax 2002]
Subunits in Escherichia coli: monomer [Henn-Sax 2002]
Molecular weight in Escherichia coli: 27400 Da (analytical ultracentrifugation) [Henn-Sax 2002]
Thermal stability in Escherichia coli: 40 °C (10 min, 50% loss of the initial CD signal) [Henn-Sax 2002]
Names used in Escherichia coli: eHisA [Henn-Sax 2002]

Protein in Arabidopsis thaliana: HISN3 (O82782) (ecotype Columbia) [Fujimori 1998]; Q5TKS8 [Noutoshi 2005]
Natural substrates and products in Arabidopsis thaliana: 1-(5-phosphoribosyl)-5-[(5-phosphoribosylamino)methylideneamino]imidazole-4-carboxamide -> 5-[(5-phospho-1-deoxyribulos-1-ylamino)methylideneamino]-1-(5-phosphoribosyl)imidazole-4-carboxamide (the enzyme catalyzes the fourth step of the His biosynthetic pathway) [Fujimori 1998]; APG10 knockout mutant exhibits embryo lethality, indicating the essential role of the Arabidopsis BBMII isomerase for plant growth [Noutoshi 2005]
Subunits in Arabidopsis thaliana: x * 33363, calculation from nucleotide sequence [Fujimori 1998]
Molecular weight in Arabidopsis thaliana: 33363 Da (x * 33363, calculation from nucleotide sequence) [Fujimori 1998]
Names used in Arabidopsis thaliana: BBM II isomerase [Fujimori 1998]; N'-[(5'-phosphoribosyl)-formimino]-5-aminoimidazole-4-carboxamide ribonucleotide isomerase [Fujimori 1998]; BBMII isomerase [Noutoshi 2005]

Protein in Saccharomyces cerevisiae: HIS6 (P40545) [Quevillon-Cheruel 2006]
Substrates and products in Saccharomyces cerevisiae: 1-(5-phosphoribosyl)-5-[(5-phosphoribosylamino)methylideneamino]imidazole-4-carboxamide <=> 5-[(5-phospho-1-deoxyribulos-1-ylamino)methylideneamino]-1-(5-phosphoribosyl)imidazole-4-carboxamide (ProFAR, aminoaldose; product: PRFAR, aminoketose) [Quevillon-Cheruel 2006]
Crystal structure in Saccharomyces cerevisiae: using the anomalous diffraction signal of the proteins sulfur atoms, enzyme binds a citrate molecule, putative mechanism for the isomerization reaction [Quevillon-Cheruel 2006]
Cloning in Saccharomyces cerevisiae: as a his-tagged fusion protein in Saccharomyces cerevisiae [Quevillon-Cheruel 2006]
Purification in Saccharomyces cerevisiae: of the protein [Quevillon-Cheruel 2006]
Names used in Saccharomyces cerevisiae: 1-(5-phosphoribosyl)-5-[(5-phosphoribosylamino)methylideneamino]imidazole-4-carboxamide isomerase [Quevillon-Cheruel 2006]; phosphoribosyl-5-amino-1-phosphoribosyl-4-imidazolecarboxamide isomerase [Quevillon-Cheruel 2006]

Protein in Salmonella enterica: studied in [Koenigsknecht 2012]
Natural substrates and products in Salmonella enterica: 1-(5-phospho-beta-D-ribosyl)-5-[(5-phospho-beta-D-ribosylamino)methylideneamino]imidazole-4-carboxamide -> 5-[(5-phospho-1-deoxy-D-ribulos-1-ylamino)methylideneamino]-1-(5-phospho-beta-D-ribosyl)imidazole-4-carboxamide [Koenigsknecht 2012]
Names used in Salmonella enterica: 1-(5-phosphoribosyl)-5-[(5-phosphoribosylamino)methylideneamino]imidazole-4-carboxamide isomerase [Koenigsknecht 2012]; HisA [Koenigsknecht 2012]; ProFAR isomerase [Koenigsknecht 2012]

Protein in Mycobacterium tuberculosis: HR37Rv [Barona-Gomez 2003]
Natural substrates and products in Mycobacterium tuberculosis: bifunctional enzyme with activity of EC 5.3.1.16 and EC 5.3.1.24 has a dual function in both histidine and aromatic amino acid biosynthesis [Barona-Gomez 2003]
Substrates and products in Mycobacterium tuberculosis: bifunctional enzyme with activity of EC 5.3.1.16 and EC 5.3.1.24 [Barona-Gomez 2003]
Cloning in Mycobacterium tuberculosis: the gene complements both hisA and trpF mutants of Escherichia coli [Barona-Gomez 2003]

Protein in Streptomyces coelicolor: A3 [Barona-Gomez 2003]
Natural substrates and products in Streptomyces coelicolor: bifunctional enzyme with activity of EC 5.3.1.16 and EC 5.3.1.24 has a dual function in both histidine and aromatic amino acid biosynthesis [Barona-Gomez 2003]
Substrates and products in Streptomyces coelicolor: bifunctional enzyme with activity of EC 5.3.1.16 and EC 5.3.1.24 [Barona-Gomez 2003]
Cloning in Streptomyces coelicolor: the gene complements both hisA and trpF mutants of Escherichia coli [Barona-Gomez 2003]

Protein in Mycobacterium tuberculosis HR37Rv: HR37Rv [Barona-Gomez 2003]
Natural substrates and products in Mycobacterium tuberculosis HR37Rv: bifunctional enzyme with activity of EC 5.3.1.16 and EC 5.3.1.24 has a dual function in both histidine and aromatic amino acid biosynthesis [Barona-Gomez 2003]
Substrates and products in Mycobacterium tuberculosis HR37Rv: bifunctional enzyme with activity of EC 5.3.1.16 and EC 5.3.1.24 [Barona-Gomez 2003]

Protein in Salmonella enterica DM10374: studied in [Koenigsknecht 2012]
Natural substrates and products in Salmonella enterica DM10374: 1-(5-phospho-beta-D-ribosyl)-5-[(5-phospho-beta-D-ribosylamino)methylideneamino]imidazole-4-carboxamide -> 5-[(5-phospho-1-deoxy-D-ribulos-1-ylamino)methylideneamino]-1-(5-phospho-beta-D-ribosyl)imidazole-4-carboxamide [Koenigsknecht 2012]

Protein in Salmonella enterica subsp. enterica serovar Typhimurium ATCC 700720: hisA (P10372) [Soederholm 2015]

References:
[Martin 1971] Martin, R.G.; Berberich, M.A.; Ames, B.N.; Davis, W.W.; Goldberger, R.F.; Yourno, J.D. Enzymes and intermediates of histidine biosynthesis in Salmonella typhimurium (1971), Methods Enzymol., 17B, 3-44.
[Margolies 1967] Margolies, M.N.; Goldberger, R.F. Physical and chemical characterization of the isomerase of histidine biosynthesis in Salmonella typhimurium (1967), J. Biol. Chem., 242, 256-264.
[Margolies 1966] Margolies, M.N.; Goldberger, R.F. Isolation of the fourth enzyme (isomerase) of histidine biosynthesis from Salmonella typhimurium (1966), J. Biol. Chem., 241, 3262-3269.
[Henn-Sax 2002] Henn-Sax, M.; Thoma, R.; Schmidt, S.; Hennig, M.; Kirschner, K.; Sterner, R. Two (betaalpha)8-barrel enzymes of histidine and tryptophan biosynthesis have similar reaction mechanisms and common strategies for protecting their labile substrates (2002), Biochemistry, 41, 12032-12042.
[Barona-Gomez 2003] Barona-Gomez, F.; Hodgson, D.A. Occurrence of a putative ancient-like isomerase involved in histidine and tryptophan biosynthesis (2003), EMBO Rep., 4, 296-300.
[Thoma 1999] Thoma, R.; Obmolova, G.; Lang, D.A.; Schwander, M.; Jeno, P.; Sterner, R.; Wilmanns, M. Efficient expression, purification and crystallisation of two hyperthermostable enzymes of histidine biosynthesis (1999), FEBS Lett., 454, 1-6.
[Fujimori 1998] Fujimori, K.; Tada, S.; Kanai, S.; Ohta, D. Molecular cloning and characterization of the gene encoding N'-[(5'-phosphoribosyl)-formimino]-5-aminoimidazole-4-carboxamide ribonucleotide (BBM II) isomerase from Arabidopsis thaliana (1998), Mol. Gen. Genet., 259, 216-223.
[Leopoldseder 2004] Leopoldseder, S.; Claren, J.; Jurgens, C.; Sterner, R. Interconverting the catalytic activities of (betaalpha)(8)-barrel enzymes from different metabolic pathways: sequence requirements and molecular analysis (2004), J. Mol. Biol., 337, 871-879.
[Noutoshi 2005] Noutoshi, Y.; Ito, T.; Shinozaki, K. Albino and pale green 10 encodes BBMII isomerase involved in histidine biosynthesis in Arabidopsis thaliana (2005), Plant Cell Physiol., 46, 1165-1172.
[Quevillon-Cheruel 2006] Quevillon-Cheruel, S.; Leulliot, N.; Graille, M.; Blondeau, K.; Janin, J.; van Tilbeurgh, H. Crystal structure of the yeast His6 enzyme suggests a reaction mechanism (2006), Protein Sci., 15, 1516-1521.
[Koenigsknecht 2012] Koenigsknecht, M.J.; Lambrecht, J.A.; Fenlon, L.A.; Downs, D.M. Perturbations in histidine biosynthesis uncover robustness in the metabolic network of Salmonella enterica (2012), PLoS ONE, 7, e48207.
[Soederholm 2015] Soederholm, A.; Guo, X.; Newton, M.S.; Evans, G.B.; Naesvall, J.; Patrick, W.M.; Selmer, M. Two-step ligand binding in a (betaalpha)8 barrel enzyme Substrate-bound structures shed new light on the catalytic cycle of HisA (2015), J. Biol. Chem., 290, 24657-24668 .